MNXR103863: Unspecific Monooxygenase

Reaction: FADH2 (MNXM1105762) + (5Z,8Z,11Z,14Z)-eicosatetraenoate (MNXM1107770) + 2 H(+) (MNXM1) + O2 (MNXM735438) = FAD (MNXM1364149) + (11S,12R)-epoxy-(5Z,8Z,14Z)-eicosatrienoate (MNXM163015) + H2O (WATER)
Mass and charge balanced.
Compounds:
- FADH2 (MNXM1105762; chebi:58307), C27H33N9O15P2, charge -2, SMILES CC1=CC2=C(C=C1C)N(C[C@H](O)[C@H](O)[C@H](O)COP(=O)([O-])OP(=O)([O-])OC[C@H]1O[C@@H](N3C=NC4=C3N=CN=C4N)[C@H](O)[C@@H]1O)C1=C(N2)C(=O)NC(=O)N1
- (5Z,8Z,11Z,14Z)-eicosatetraenoate (MNXM1107770; chebi:32395), C20H31O2, charge -1, SMILES CCCCC/C=C\C/C=C\C/C=C\C/C=C\CCCC(=O)[O-]
- H(+) (MNXM1; mnx:PROTON), H, charge 1, SMILES [H+]
- O2 (MNXM735438; chebi:15379), O2, charge 0, SMILES O=O
- FAD (MNXM1364149; chebi:57692), C27H33N9O15P2, charge 0, SMILES CC1=CC2=C(C=C1C)N(C[C@H](O)[C@H](O)[C@H](O)COP(=O)(O)OP(=O)(O)OC[C@H]1O[C@@H](N3C=NC4=C3N=CN=C4N)[C@H](O)[C@@H]1O)C1=NC(=O)NC(=O)C1=N2
- (11S,12R)-epoxy-(5Z,8Z,14Z)-eicosatrienoate (MNXM163015; chebi:131969), C20H31O3, charge -1, SMILES CCCCC/C=C\C[C@H]1O[C@H]1C/C=C\C/C=C\CCCC(=O)[O-]
- H2O (WATER; mnx:WATER), H2O, charge 0, SMILES [H]O[H]

The same reaction in each source database:
- BiGG RE3287C (Unspecific Monooxygenase): Flavin adenine dinucleotide oxidized + H2O H2O + 11,12-EET = Flavin adenine dinucleotide reduced + O2 O2 + Arachidonic acid
- BiGG RE3287R (RE3287): H2O H2O + Flavin adenine dinucleotide oxidized + 11,12-EET = O2 O2 + Arachidonic acid + Flavin adenine dinucleotide reduced
- VMH RE3287C: O2 + arachidonate + Flavin adenine dinucleotide reduced => Water + Flavin adenine dinucleotide oxidized + 11,12-EET
- VMH RE3287R: O2 + arachidonate + Flavin adenine dinucleotide reduced => Water + Flavin adenine dinucleotide oxidized + 11,12-EET
